Proteins interacting with histone deacetylase

Organism: Plasmodium falciparum 3D7
Source: Malaria Parasite Metabolic Pathways (MPMP)

Category: Genetic Information Processing > Histones and their modifications

Roles in the map and the genes that fill them:
- PF3D7_0818900: PfHsp70-1
- PF3D7_0708800
- PF3D7_0925700: histone deacetylase 1
- PF3D7_1015700: tubulin binding cofactor c, putative
- PF3D7_1226300: haloacid dehalogenase-like hydrolase, putative
- PF3D7_1417800: DNA replication licensing factor MCM2
- PF3D7_0507100: 60S ribosomal protein L4
- PF3D7_1447000
- PF3D7_1130400: 26S protease regulatory subunit 6A, putative
- PF3D7_0626800: pyruvate kinase
- PF3D7_0708400: heat shock protein 90
- PF3D7_1120000: conserved Plasmodium protein, unknown function
- PF3D7_1130200: 60S ribosomal protein P0
- PF3D7_0211800
- PF3D7_1027800: 60S ribosomal protein L3
- PF3D7_1015600: heat shock protein 60
- PF3D7_1242700
- PF3D7_1121600: parasitophorous vacuole membrane antigen QF 116 exported protein 1 circumsporozoite-related antigen
- PF3D7_0406100: V-type proton ATPase subunit B
- PF3D7_0922500: phosphoglycerate kinase
- PF3D7_0317600: 40S ribosomal protein S11, putative
- PF3D7_0516200
- PF3D7_1451100: elongation factor 2
- PF3D7_1428300: proliferation-associated protein 2g4, putative
- PF3D7_0818200: 14-3-3 protein
- PF3D7_0309600: 60S acidic ribosomal protein P2
- PF3D7_0710600: 60S ribosomal protein L34
